Organism: Bifidobacteriaceae
Source: RegPrecise 3
Regulator type: Transcription factor
Genomes: Bifidobacterium longum NCC2705 (4 genes); Bifidobacterium adolescentis ATCC 15703 (4 genes); Bifidobacterium longum subsp. infantis ATCC 15697 (4 genes); Bifidobacterium bifidum NCIMB 41171 (4 genes); Bifidobacterium dentium Bd1 (4 genes); Bifidobacterium animalis subsp. lactis AD011 (4 genes); Bifidobacterium breve DSM 20213 (3 genes); Bifidobacterium angulatum DSM 20098 (1 genes); Bifidobacterium gallicum DSM 20093 (3 genes)
Most common sites: ATGTGCG-(3)-ATGTTCA, GTGTGCG-(3)-ATGTTCG, TTGTGCG-(3)-ATGTTCG, ATGTGCG-(3)-TTGCGCG, GTGTGCG-(3)-GTGTTCA, ACGTTCG-(3)-TTGTTCG

Regulated gene orthologs, most conserved first:
- galR (Transcriptional regulator of galactose metabolism, DeoR family): 9 of 9 genomes (BL1212, BAD_1333, Blon_2064, BbifN4_010100001540, BDP_1796, BLA_0557, BIFBRE_00714, BIFANG_00824, BIFGAL_00449)
- galT1 (Galactose-1-phosphate uridylyltransferase (EC 2.7.7.10)): 8 of 9 genomes (BL1211, BAD_1332, Blon_2063, BbifN4_010100001545, BDP_1795, BLA_0556, BIFBRE_00715, BIFGAL_00450)
- galK (Galactokinase (EC 2.7.1.6)): 8 of 9 genomes (BL1210, BAD_1331, Blon_2062, BbifN4_010100001550, BDP_1794, BLA_0555, BIFBRE_00716, BIFGAL_00451)
- galE1 (UDP-glucose 4-epimerase (EC 5.1.3.2)): 6 of 9 genomes (BL1671, BAD_0391, Blon_0538, BbifN4_010100008300, BDP_0531, BLA_0437)

Regulog: GalR - Bifidobacteriaceae
Biological process: Galactose utilization
Regulator family: DeoR
